Organism: Pseudomonas aeruginosa PAO1
Source: PAMDB

Reactions of these enzymes among the pathway's metabolites:
1. acetate + ATP + coenzyme A => acetyl-CoA + AMP + diphosphate; enzyme: acetyl-coenzyme A synthetase acetate-CoA ligase (acsB), probable acetyl-coa synthetase (PA3568)

Proteins:
acetyl-coenzyme A synthetase acetate-CoA ligase (acsB, PA4733); Acetyl-coenzyme A synthetase (acs, PA0887); probable acetyl-coa synthetase (PA3568)

Metabolites:
ATP; AMP; coenzyme A; diphosphate; acetate; acetyl-CoA

Pathway: acetate conversion to acetyl-CoA (PWY0-1313)